Curated chemical-gene interactions, Comparative Toxicogenomics Database
Organism: Homo sapiens

Interactions in context:
- the compound inhibits the reaction [sphingosine 1-phosphate results in increased phosphorylation of CREB1 protein] (PMID 18612546)
- the compound inhibits the reaction [sphingosine 1-phosphate results in increased phosphorylation of EGFR protein] (PMID 26518876)
- the compound inhibits the reaction [Taurocholic Acid results in increased phosphorylation of EGFR protein] (PMID 26518876)
- the compound inhibits the reaction [sphingosine 1-phosphate results in increased expression of IL6 mRNA] (PMID 26518876)
- the compound inhibits the reaction [Taurocholic Acid results in increased expression of IL6 mRNA] (PMID 26518876)
- the compound inhibits the reaction [sphingosine 1-phosphate results in increased phosphorylation of MAPK1 protein] (PMID 18612546, 26518876)
- the compound inhibits the reaction [Taurocholic Acid results in increased phosphorylation of MAPK1 protein] (PMID 26518876)
- the compound inhibits the reaction [sphingosine 1-phosphate results in increased phosphorylation of MAPK3 protein] (PMID 18612546, 26518876)
- the compound inhibits the reaction [Taurocholic Acid results in increased phosphorylation of MAPK3 protein] (PMID 26518876)
- the compound inhibits the reaction [sphingosine 1-phosphate results in increased expression of MMP2 mRNA] (PMID 26518876)
- the compound inhibits the reaction [sphingosine 1-phosphate results in increased expression of MMP2 protein] (PMID 26518876)
- the compound inhibits the reaction [Taurocholic Acid results in increased expression of MMP2 mRNA] (PMID 26518876)
- the compound inhibits the reaction [Taurocholic Acid results in increased expression of MMP2 protein] (PMID 26518876)
- the compound inhibits the reaction [sphingosine 1-phosphate results in increased expression of MMP9 mRNA] (PMID 26518876)
- the compound inhibits the reaction [sphingosine 1-phosphate results in increased expression of MMP9 protein] (PMID 26518876)
- the compound inhibits the reaction [Taurocholic Acid results in increased expression of MMP9 mRNA] (PMID 26518876)
- the compound inhibits the reaction [Taurocholic Acid results in increased expression of MMP9 protein] (PMID 26518876)
- the compound inhibits the reaction [Simvastatin promotes the reaction [sphingosine 1-phosphate results in increased expression of PTGS2 mRNA]] (PMID 18612546)
- the compound inhibits the reaction [sphingosine 1-phosphate results in increased expression of PTGS2 mRNA] (PMID 18612546)
- the compound inhibits the reaction [sphingosine 1-phosphate results in increased expression of PTGS2 protein] (PMID 26518876)
- the compound inhibits the reaction [Taurocholic Acid results in increased expression of PTGS2 protein] (PMID 26518876)
- the compound promotes the reaction [Suramin inhibits the reaction [sphingosine 1-phosphate results in increased expression of PTGS2 mRNA]] (PMID 18612546)
- Suramin promotes the reaction [the compound inhibits the reaction [sphingosine 1-phosphate results in increased expression of PTGS2 mRNA]] (PMID 18612546)
- the compound inhibits the reaction [sphingosine 1-phosphate affects the localization of RELA protein modified form] (PMID 26518876)
- the compound inhibits the reaction [Taurocholic Acid affects the localization of RELA protein modified form] (PMID 26518876)
- the compound inhibits the reaction [sphingosine 1-phosphate results in increased expression of TNF mRNA] (PMID 26518876)
- the compound inhibits the reaction [Taurocholic Acid results in increased expression of TNF mRNA] (PMID 26518876)

Effects on cell and tissue processes:
- the compound inhibits the reaction [Taurocholic Acid results in increased activation of protein kinase B activity], in Bile Ducts, Epithelial Cells, Cell Line, Tumor (PMID 26518876)
- the compound inhibits the reaction [Taurocholic Acid results in increased positive regulation of ERK1 and ERK2 cascade], in Bile Ducts, Epithelial Cells, Cell Line, Tumor (PMID 26518876)
- the compound inhibits the reaction [sphingosine 1-phosphate results in increased positive regulation of I-kappaB kinase/NF-kappaB signaling], in Bile Ducts, Epithelial Cells, Cell Line, Tumor (PMID 26518876)
- the compound inhibits the reaction [Taurocholic Acid results in increased positive regulation of I-kappaB kinase/NF-kappaB signaling], in Bile Ducts, Epithelial Cells, Cell Line, Tumor (PMID 26518876)
- the compound inhibits the reaction [Taurocholic Acid results in increased positive regulation of prostaglandin biosynthetic process], in Bile Ducts, Epithelial Cells, Cell Line, Tumor (PMID 26518876)
- the compound inhibits the reaction [[Taurocholic Acid results in increased positive regulation of prostaglandin biosynthetic process] which results in increased chemical synthesis of Dinoprostone], in Bile Ducts, Epithelial Cells, Cell Line, Tumor (PMID 26518876)
- the compound inhibits the reaction [Taurocholic Acid results in increased positive regulation of protein kinase B signaling], in Bile Ducts, Epithelial Cells, Cell Line, Tumor (PMID 26518876)

Compound: JTE 013 (MeSH C471998)
